Kinetic measurements of one enzymatic reaction
Escherichia coli: 6-phospho-beta-glucosidase (EC 3.2.1.86).
  - forward direction; rate law Michaelis-Menten; recombinant; pH 7.5, 25 °C; kcat/Km(o-Nitrophenyl beta-D-glucopyranoside 6-phosphate) 1.16e+06 M^-1 s^-1, kcat 70 s^-1, Km(o-Nitrophenyl beta-D-glucopyranoside 6-phosphate) 6e-05 M
  - forward direction; rate law Competitive inhibition; recombinant; pH 7.5, 25 °C; Ki(p-Nitrophenyl beta-D-thioglucoside 6-phosphate) 4e-05 M
  - forward direction; rate law Competitive inhibition; recombinant; pH 7.5, 25 °C; Ki(p-Nitrophenyl beta-D-thiogalactoside 6-phosphate) 0.0002 M
Lactobacillus casei: 6-phospho-beta-galactosidase (EC 3.2.1.85).
  - forward direction; rate law Michaelis-Menten; recombinant; pH 7.5, 25 °C; kcat/Km(o-Nitrophenyl beta-D-glucopyranoside 6-phosphate) 2.4e+04 M^-1 s^-1, Km(o-Nitrophenyl beta-D-glucopyranoside 6-phosphate) 0.00015 M, kcat 4 s^-1
Lactococcus lactis subsp. lactis: 6-phospho-beta-galactosidase (EC 3.2.1.85).
  - forward direction; rate law Michaelis-Menten; recombinant; pH 7.5, 25 °C; kcat 7 s^-1, kcat/Km(o-Nitrophenyl beta-D-glucopyranoside 6-phosphate) 1.85e+05 M^-1 s^-1, Km(o-Nitrophenyl beta-D-glucopyranoside 6-phosphate) 4e-05 M
Lactococcus lactis subsp. lactis: 6-phospho-beta-galactosidase (EC 3.2.1.85), lacG (P11546). Source: Engineering the active center of the 6-phospho-beta-galactosidase from Lactococcus lactis (PMID 10906347).
  - forward direction; recombinant; pH 7.5, 22 °C; concentration(o-Nitrophenyl beta-D-glucopyranoside 6-phosphate) 4e-05 to 0.002 M, kcat 0.001667 ± 0.0005 s^-1, Km(o-Nitrophenyl beta-D-glucopyranoside 6-phosphate) 0.00156 ± 0.00055 M, kcat/Km(o-Nitrophenyl beta-D-glucopyranoside 6-phosphate) 1.078 ± 0.1083 M^-1 s^-1
  - forward direction
Staphylococcus aureus: 6-phospho-beta-galactosidase (EC 3.2.1.85).
  - forward direction; rate law Michaelis-Menten; recombinant; pH 7.5, 25 °C; kcat/Km(o-Nitrophenyl beta-D-glucopyranoside 6-phosphate) 5.8e+04 M^-1 s^-1, Km(o-Nitrophenyl beta-D-glucopyranoside 6-phosphate) 0.00016 M, kcat 9 s^-1
Streptococcus mutans: 6-phospho-beta-galactosidase (EC 3.2.1.85), lacG (P50978). Source: Regulation of lactose catabolism in Streptococcus mutans: purification and regulatory properties of phospho-beta-galactosidase (PMID 33899).
  - forward direction; rate law Feed-back inhibition; pH 6.5, 37 °C; Ki(D-Glucose 6-phosphate) 0.004 M, concentration(unknown compound) 0.00125 mg/ml, concentration(o-Nitrophenyl beta-D-glucopyranoside 6-phosphate) 0.0001 to 0.0004 M, concentration(D-Glucose 6-phosphate) 0 to 0.004 M

Reaction: H2O + o-Nitrophenyl beta-D-glucopyranoside 6-phosphate <-> D-Glucose 6-phosphate + o-Nitrophenol (SABIO-RK)
MetaNetX Reaction: MNXR133985